Metabolic pathways (SABIO-RK pathway) (part 16 of 16)

2718. ADP-D-glycero-D-manno-heptose <-> ADP-L-glycero-D-manno-heptose
   ADP-glyceromanno-heptose 6-epimerase (EC 5.1.3.20): Escherichia coli hldD (P67910)
   cofactors: NAD+; NADP+
2719. NAD+ + H2O + Imidazole-4-acetaldehyde <-> NADH + H+ + Imidazole-4-acetate
   aldehyde dehydrogenase (NAD+) (EC 1.2.1.3): Homo sapiens ALDH2 (P05091)
2720. ATP + 1D-myo-Inositol 1,3,4,6-tetrakisphosphate <-> ADP + 1D-myo-Inositol 1,3,4,5,6-pentakisphosphate
   inositol-polyphosphate multikinase (EC 2.7.1.151): Homo sapiens IPMK (Q8NFU5)
2721. H2O + D-myo-Inositol 3,4-bisphosphate <-> Phosphate + 1D-myo-Inositol 3-phosphate
2722. H+ + NADPH + O2 + Hydroquinone <-> H2O + NADP+ + Benzene-1,2,4-triol
   NAD(P)H dehydrogenase (quinone) (EC 1.6.5.2): Kluyveromyces marxianus QOR (Q8NJJ9)
2723. 3-Maleylpyruvate <-> 3-Fumarylpyruvate
2724. Sphinganine 1-phosphate <-> Ethanolamine phosphate + 16-Hexadecanal
2725. H2O + Sphinganine 1-phosphate <-> Phosphate + Sphinganine
   phosphatidate phosphatase (EC 3.1.3.4): Rattus norvegicus
   inhibitors (-): Ceramide 1-phosphate; N-Acetylsphingosine 1-phosphate; Sodium fluoride; Sphingosyl-phosphocholine; Triton X-100; Zn2+
2726. Tetracenomycin A2 <-> Tetracenomycin C
2727. 5-Carboxymethyl-2-hydroxymuconate <-> 5-Carboxy-2-oxohept-3-enedioate
2728. ATP + 2'-Deoxyuridine <-> ADP + dUMP
   thymidine kinase (EC 2.7.1.21): Homo sapiens TK2 (O00142), TK1 (P04183)
   inhibitors (-): 2'-Deoxycytidine; 3'-Azido-2',3'-dideoxythymidine; 5-Fluorodeoxyuridine; Thymidine
2729. Phosphate + 2'-Deoxyuridine <-> Uracil + 2-Deoxy-D-ribose 1-phosphate
   uridine phosphorylase (EC 2.4.2.3): Homo sapiens UPP2 (O95045), UPP1 (Q16831); Mus musculus Upp2 (Q8CGR7)
   thymidine phosphorylase (EC 2.4.2.4): Homo sapiens TYMP (P19971); Mus musculus Tymp (Q99N42)
2730. 3 O2 + Coproporphyrinogen III <-> 3 H2O2 + Coproporphyrin III
   protoporphyrinogen oxidase (EC 1.3.3.4): Bacillus subtilis cgoX (P32397)
   cofactors: FAD
2731. O2 + Coproporphyrinogen III <-> 2 H2O + 2 CO2 + Protoporphyrinogen IX
2732. H2O + 3-Fumarylpyruvate <-> Pyruvate + Fumarate
2733. 5-Carboxy-2-oxohept-3-enedioate <-> CO2 + 2-Hydroxyhepta-2,4-dienedioate
2734. ATP + GDP <-> ADP + GTP
   nucleoside-diphosphate kinase (EC 2.7.4.6): Acanthamoeba polyphaga mimivirus NDK (Q5UQL3); Homo sapiens; Rattus norvegicus Nme2 (P19804), Nme1 (Q05982); Saccharomyces cerevisiae YNK1 (P36010)
   cofactors: Mg2+
2735. H2O + Nicotinamide <-> NH3 + Nicotinate
2736. NAD+ + D-Xylose <-> NADH + H+ + D-Xylonolactone
   glucose 1-dehydrogenase (EC 1.1.1.47): Oncorhynchus mykiss; Sulfolobus solfataricus gdh (O93715); Sus scrofa
   inositol 2-dehydrogenase (EC 1.1.1.18): Bacillus subtilis iolG (P26935)
   L-arabinose 1-dehydrogenase [NAD(P)+] (EC 1.1.1.376): Azospirillum brasilense araA (Q53TZ2)
   D-xylose 1-dehydrogenase (EC 1.1.1.175): Arthrobacter nicotinovorans; Caulobacter vibrioides xylB (B8H1Z0)
   D-xylose 1-dehydrogenase (NADP+) (EC 1.1.1.179): Halobacterium volcanii
2737. NADP+ + D-Xylose <-> H+ + NADPH + D-Xylonolactone
   D-xylose 1-dehydrogenase (NADP+) (EC 1.1.1.179): Arthrobacter nicotinovorans xdh (Q8GAK6); Canis familiaris DHDH (Q9TV68); Halobacterium volcanii; Macaca fuscata DHDH (Q7JK39); Oryctolagus cuniculus DHDH (Q9TV70); Sus scrofa DHDH (Q9TV69)
   glucose 1-dehydrogenase (EC 1.1.1.47): Oncorhynchus mykiss; Sulfolobus solfataricus gdh (O93715); Sus scrofa
   L-arabinose 1-dehydrogenase [NAD(P)+] (EC 1.1.1.376): Azospirillum brasilense araA (Q53TZ2)
   activators (+): KCl; Magnesium chloride
   inhibitors (-): D-Lyxose; NAD+
2738. H2O + Nicotinamide nucleotide <-> NH3 + Nicotinate D-ribonucleotide
2739. ADP + Nicotinate D-ribonucleotide <-> ATP + Nicotinate D-ribonucleoside
2740. ATP + NAD+ <-> NADH + H+ + 3'-Keto-3'-deoxy-ATP
2741. 3'-Keto-3'-deoxy-ATP <-> Diphosphate + 3'-Keto-3'-deoxy-AMP
2742. 3'-Keto-3'-deoxy-AMP <-> 3'-Amino-3'-deoxy-AMP
2743. H2O + Peptide <-> L-Proline + Peptide
2744. 3 H2O + GTP <-> Diphosphate + Formate + 2,5-Diamino-6-hydroxy-4-(5'-phosphoribosylamino)-pyrimidine
   GTP cyclohydrolase II (EC 3.5.4.25): Escherichia coli ribA (P0A7I7)
   cofactors: Mg2+
2745. Diphosphate + AMP <-> Adenine + 5-Phospho-alpha-D-ribose 1-diphosphate
   adenine phosphoribosyltransferase (EC 2.4.2.7): Escherichia coli apt (P69503); Homo sapiens APRT (P07741); Mycoplasma mycoides apt (Q6MTD4); Rattus norvegicus Aprt (P36972); Triticum aestivum APT1 (Q43199)
   inhibitors (-): Deoxyadenosine; Deoxyinosine; Dipyridamole; Guanosine
   cofactors: Mg2+
2746. H2O + Pyridine-2,3-dicarboxylate <-> 2-Amino-3-carboxymuconate semialdehyde
2747. H2O + AMP <-> NH3 + IMP
   AMP deaminase (EC 3.5.4.6): Arabidopsis thaliana AMPD (O80452); Dictyostelium discoideum amdA (Q54DD0); Homo sapiens AMPD1 (P23109), AMPD3 (Q01432), AMPD2 (Q01433); Pisum sativum
   activators (+): ADP; ATP; Li2SO4; dATP
   inhibitors (-): GTP; Phosphate
2748. ATP + Nicotinate D-ribonucleotide <-> Diphosphate + Deamino-NAD+
   nicotinate-nucleotide adenylyltransferase (EC 2.7.7.18): Homo sapiens NMNAT3 (Q96T66), NMNAT2 (Q9BZQ4), NMNAT1 (Q9HAN9)
   nicotinamide-nucleotide adenylyltransferase (EC 2.7.7.1): Homo sapiens NMNAT2 (Q9BZQ4), NMNAT1 (Q9HAN9)
   inhibitors (-): NAD+; P1-(Adenosine-5')-P4-(nicotinic-acid-riboside-5')-tetraphosphate
2749. ATP + AMP <-> 2 ADP
   adenylate kinase (EC 2.7.4.3): Arabidopsis thaliana ADK1 (O82514), ADK2 (Q9FK35); Bacillus subtilis adk (P16304); Bordetella pertussis adk (J7RC67); Bos taurus AK2 (P08166), AK4 (Q0VCP1); Cyprinus carpio ak1 (P12115); Escherichia coli adk (P69441); Gallus gallus AK1 (P05081); Geobacillus stearothermophilus adk (P27142); Homo sapiens AK1 (P00568), AK7 (Q96M32), AK8 (Q96MA6); Oryctolagus cuniculus; Penicillium chrysogenum ADK1 (B6GZ61); Saccharomyces cerevisiae ADK1 (P07170)
   nucleoside-triphosphate---adenylate kinase (EC 2.7.4.10): Bos taurus AK3 (P08760); Homo sapiens AK4 (P27144)
   guanylate kinase (EC 2.7.4.8): Arabidopsis thaliana GK-1 (P93757)
   nucleoside-phosphate kinase (EC 2.7.4.4): Homo sapiens AK9 (Q5TCS8)
   inhibitors (-): 3'-O-(4-Benzoyl)benzoyl ATP; Bis(5'-adenosyl) pentaphosphate
   cofactors: Mg2+
2750. H2O + AMP <-> Phosphate + Adenosine
   enzyme (EC ): Methanocaldococcus jannaschii patS (Q58378)
   5'-nucleotidase (EC 3.1.3.5): Boophilus microplus P52307; Bos taurus NT5E (Q05927); Drosophila melanogaster cN-IIIB (Q9W197); Escherichia coli ushA (P07024); Helicobacter pylori hppA (Q6UC93); Homo sapiens ACP3 (P15309), NT5C3B (Q969T7), NT5C1B (Q96P26); Mus musculus Nt5c1b (Q91YE9); Mycoplasma arthritidis; Mycoplasma fermentans; Mycoplasma pulmonis MYPU_0550 (Q98RF4); Rattus norvegicus Nt5c3b (Q6AYP7)
   alkaline phosphatase (EC 3.1.3.1): Homo sapiens ALPI (P09923)
   Phosphoric monoester hydrolases (EC 3.1.3): Mus musculus Mdp1 (Q9D967)
   acid phosphatase (EC 3.1.3.2): Escherichia coli aphA (P0AE22); Glycine max PAP (Q09131); Ipomoea batatas PAP1 (Q9SE00); Phaseolus vulgaris P80366
   activators (+): ADP; CoCl2; Cu2+; Mg2+
   inhibitors (-): ATP; Agglutinin; Co2+; Concanavalin A; IMP; Ni2+; Zn2+
   cofactors: Fe3+; Mg2+; Mn2+; Zn2+
2751. H2O + GDP <-> Phosphate + GMP
   acid phosphatase (EC 3.1.3.2): Homo sapiens ACP5 (P13686)
   8-oxo-dGTP diphosphatase (EC 3.6.1.55): Escherichia coli mutT (P08337)
   cofactors: Mg2+
2752. CO2 + Diphosphate + Nicotinate D-ribonucleotide <-> 5-Phospho-alpha-D-ribose 1-diphosphate + Pyridine-2,3-dicarboxylate
   nicotinate-nucleotide diphosphorylase (carboxylating) (EC 2.4.2.19): Escherichia coli nadC (P30011); Ricinus communis B9SJ40
   inhibitors (-): 2-Hydroxynicotinate; Fructose 1,6-bisphosphate; Phthalate
   cofactors: Mg2+
2753. Phosphate + N-Ribosylnicotinamide <-> D-Ribose 1-phosphate + Nicotinamide
2754. Phosphate + Deoxyadenosine <-> Adenine + 2-Deoxy-D-ribose 1-phosphate
   purine-nucleoside phosphorylase (EC 2.4.2.1): Escherichia coli; Salmonella typhimurium
2755. Phosphate + N-Ribosylnicotinamide <-> alpha-D-Ribose 1-phosphate + Nicotinamide
2756. ATP + CO2 + NH3 <-> ADP + Carbamoyl phosphate
   carbamate kinase (EC 2.7.2.2): Enterococcus faecalis arcC1 (P0A2X7), arcC2 (P59625); Mycoplasma arthritidis
   cofactors: Mn2+
2757. H+ + NADPH + FAD <-> NADP+ + FADH2
   With NAD(+) or NADP(+) as acceptor (EC 1.5.1): Escherichia coli hpaC (Q57501)
   phenol 2-monooxygenase (EC 1.14.13.7): Bacillus thermoglucosidasius pheA2 (Q9LAG2)
   flavin reductase (NADPH) (EC 1.5.1.30): Homo sapiens BLVRB (P30043)
2758. H2O + dAMP <-> Phosphate + Deoxyadenosine
   5'-nucleotidase (EC 3.1.3.5): Escherichia coli; Homo sapiens; Rattus norvegicus
   nucleotidase (EC 3.1.3.31): Homo sapiens; Rattus norvegicus
   acid phosphatase (EC 3.1.3.2): Escherichia coli aphA (P0AE22)
   5'-deoxynucleotidase (EC 3.1.3.89): Saccharomyces cerevisiae YGK1 (P53144)
   cofactors: Co2+
2759. ATP + Deoxyadenosine <-> ADP + dAMP
   deoxycytidine kinase (EC 2.7.1.74): Homo sapiens DCK (P27707); Macaca fascicularis; Mus musculus
   adenosine kinase (EC 2.7.1.20): Homo sapiens ADK (P55263)
   deoxyadenosine kinase (EC 2.7.1.76): Dictyostelium discoideum dak (Q54YL2); Homo sapiens; Lactobacillus acidophilus Q7M0X4; Lactobacillus johnsonii LJ_1825 (Q74HC2), LJ_1824 (Q74HC3); Mycoplasma mycoides dGUOK (Q93IG4); Rattus norvegicus; Staphylococcus aureus dak (Q0H0H0)
   deoxynucleoside kinase (EC 2.7.1.145): Bombyx mori Q9BKL3; Drosophila melanogaster dnk (Q9XZT6); Xenopus laevis tk2.S (Q8UVZ9)
   deoxyguanosine kinase (EC 2.7.1.113): Bos taurus DGUOK (Q2KIN2); Dictyostelium discoideum dgk (Q54UT2)
   inhibitors (-): 2',2'-Difluorodeoxycytidine; 2'-Deoxy-3'-thiacytidine; 2'-Deoxyadenonosine 5'-adenosine 5'''-P1,P4-tetraphosphate; 2'-Deoxycytidine; 2-Chloro-2'-deoxyadenosine; 8-Azido-Ade; Cytarabine; Deoxyguanosine; P3-[(6-Aminohex-1-yl)-phosphoryl]-dATP; Thymidine; Zalcitabine; dATP; dGTP
   cofactors: Mg2+
2760. H2O + Mannan <-> D-Mannose + Mannan
2761. NADH + H+ + FAD <-> NAD+ + FADH2
   NADH dehydrogenase (EC 1.6.99.3): Thermus thermophilus TT_C0057 (Q72LK2); Treponema hyodysenteriae
   With NAD(+) or NADP(+) as acceptor (EC 1.5.1): Escherichia coli hmp (P24232); Thermus thermophilus TTHA0961 (Q5SJP7)
   With NADH or NADPH as one donor, and incorporation of one atom of oxygen (EC 1.14.13): Pseudomonas sp. O50215
   FAD reductase (NADH) (EC 1.5.1.37): Burkholderia cepacia tftC (O87008); Cupriavidus necator hmp (P39662); Escherichia coli hmp (P24232); Saccharomyces cerevisiae YHB1 (P39676)
   With NAD(+) or NADP(+) as acceptor (EC 1.1.1): Homo sapiens AIFM1 (O95831)
   phenol 2-monooxygenase (EC 1.14.13.7): Bacillus thermoglucosidasius pheA2 (Q9LAG2)
   flavin reductase (NADH) (EC 1.5.1.36): Acinetobacter baylyi tgnA (Q6F9F5)
   cofactors: Heme
2762. ATP + Nicotinamide nucleotide <-> NAD+ + Diphosphate
   nicotinamide-nucleotide adenylyltransferase (EC 2.7.7.1): Bos taurus; Escherichia coli nadR (P27278); Haemophilus influenzae; Homo sapiens NMNAT3 (Q96T66), NMNAT2 (Q9BZQ4), NMNAT1 (Q9HAN9); Methanothermobacter thermautotrophicus MTH_150 (O26253); Mus musculus Nmnat1 (Q9EPA7); Salmonella enterica; Salmonella typhimurium; Sus scrofa
   activators (+): Mg2+
   inhibitors (-): Deamino-NAD+; P1-(Adenosine-5')-P3-(nicotinamide-riboside-5')-triphosphate; P1-(Adenosine-5')-P4-(nicotinamide-riboside-5')-triphosphate
2763. Phosphate + Deoxyinosine <-> Hypoxanthine + 2-Deoxy-D-ribose 1-phosphate
   purine-nucleoside phosphorylase (EC 2.4.2.1): Bos taurus; Escherichia coli; Homo sapiens PNP (P00491); Salmonella typhimurium
   inhibitors (-): Deoxyguanosine; Guanosine
2764. H2O + AMP <-> Adenine + D-Ribose 5-phosphate
2765. H2O + D-Xylonolactone <-> D-Xylonate
   xylono-1,4-lactonase (EC 3.1.1.68): Halobacterium volcanii xacC (D4GP31)
   cofactors: Mg2+
2766. H2O + Nicotinamide nucleotide <-> Phosphate + N-Ribosylnicotinamide
2767. H2O + Nicotinate D-ribonucleotide <-> Phosphate + Nicotinate D-ribonucleoside
2768. H2O + ADPribose <-> AMP + D-Ribose 1-phosphate
   nucleoside-triphosphate diphosphatase (EC 3.6.1.9): Hordeum vulgare sagppase (Q9AVV7); Rattus norvegicus
2769. Diphosphate + Nicotinate D-ribonucleotide <-> 5-Phospho-alpha-D-ribose 1-diphosphate + Nicotinate
   nicotinate phosphoribosyltransferase (EC 6.3.4.21): Homo sapiens NAPRT (Q6XQN6)
   activators (+): ATP; Phosphate
   inhibitors (-): Coenzyme A
   cofactors: Mg2+
2770. H2O + N-Ribosylnicotinamide <-> D-Ribose + Nicotinamide
2771. ATP + ADP <-> ATP + ADP
   nucleoside-diphosphate kinase (EC 2.7.4.6): Rattus norvegicus Nme2 (P19804), Nme1 (Q05982); Saccharomyces cerevisiae
2772. O2 + Xylitol <-> Xylose + H2O2
2773. NAD+ + H2O + NH3 <-> NADH + H+ + Hydroxylamine
2774. 3 H2O + GTP <-> 2 Phosphate + 2-Amino-5-formylamino-6-(5-phosphoribosylamino)pyrimidin-4(3H)-one
2775. NAD+ + H2O <-> Nicotinamide + ADPribose
   NAD+ nucleosidase (EC 3.2.2.5): Bacillus subtilis; Bos taurus; Homo sapiens CD38 (P28907); Mus musculus Art2a (P17981); Neurospora crassa; Rattus norvegicus; Sphingobacterium faecium cap12 (A0A2T5Y4G4); Streptococcus equisimilis nga (Q5R2E3); Streptococcus pyogenes nga (Q5R2E0)
   NAD(P)+ nucleosidase (EC 3.2.2.6): Oryctolagus cuniculus
   Pentosyltransferases (EC 2.4.2): Homo sapiens PARP9 (Q8IXQ6), DTX3L (Q8TDB6); Pseudomonas aeruginosa eta (P11439)
   protein acetyllysine N-acetyltransferase (EC 2.3.1.286): Plasmodium falciparum Sir2A (Q8IE47)
   activators (+): c-di-GMP
   inhibitors (-): 3-Acetylpyridine-adenine dinucleotide; ADPribose; Deamino-NAD+; Nicotinylhydroxamic acid-DPN+; beta-D-Glucosylpoly(ribitol phosphate); thio-NAD+
   cofactors: 1,4-Dithiothreitol
2776. Diphosphate + Nicotinamide nucleotide <-> 5-Phospho-alpha-D-ribose 1-diphosphate + Nicotinamide
   nicotinamide phosphoribosyltransferase (EC 2.4.2.12): Homo sapiens NAMPT (P43490); Mus musculus Nampt (Q99KQ4); Rattus norvegicus Nampt (Q80Z29)
   activators (+): Mg2+
   inhibitors (-): FK866
   cofactors: ATP; Mg2+
2777. GTP <-> Diphosphate + 3',5'-Cyclic GMP
   guanylate cyclase (EC 4.6.1.2): Dictyostelium discoideum gca (Q553Y7), sgcA (Q963L5)
   activators (+): GTP-gamma-S; Mg2+
   inhibitors (-): Ca2+
2778. H2O + GTP <-> Phosphate + GDP
   acid phosphatase (EC 3.1.3.2): Homo sapiens ACP5 (P13686); Solanum lycopersicum P83379, P83380
   sulfate adenylyltransferase (EC 2.7.7.4): Escherichia coli cysD (P21156), cysN (P23845)
   small monomeric GTPase (EC 3.6.5.2): Streptococcus pneumoniae era (P0A3C4)
   nucleoside-triphosphatase (EC 3.6.1.15): Homo sapiens NTPCR (Q9BSD7); SARS coronavirus
   Acting on GTP to facilitate cellular and subcellular movement (EC 3.6.5): Escherichia coli era (P06616); Homo sapiens HRAS (P01112); Mus musculus Gbp3 (Q61107); Rattus norvegicus Gnai1 (P10824), ADRA2A (P18871); Streptococcus mutans era (P37214)
   Metalloendopeptidases (EC 3.4.24): Escherichia coli ftsH (P0AAI3)
   In phosphorous-containing anhydrides (EC 3.6.1): Escherichia coli rsgA (P39286)
   heterotrimeric G-protein GTPase (EC 3.6.5.1): Rattus norvegicus Gnai2 (P04897)
   signal-recognition-particle GTPase (EC 3.6.5.4): Homo sapiens MMAA (Q8IVH4); Mycobacterium tuberculosis ftsY (P9WGD9); Semliki forest virus P08411
   adenosinetriphosphatase (EC 3.6.1.3): Helicobacter pylori HP_1079 (O25711)
   RNA helicase (EC 3.6.4.13): Bamboo mosaic virus O37174
   tRNAMet cytidine acetyltransferase (EC 2.3.1.193): Escherichia coli tmcA (P76562)
   protein-synthesizing GTPase (EC 3.6.5.3): Sulfolobus solfataricus hflX (Q980M3)
   activators (+): AMP; Acetyl-CoA; Diphosphate; tRNA(Met)
   inhibitors (-): Mg2+
   cofactors: Mg2+; Mn2+
2779. NADH + H+ + D-Xylose <-> NAD+ + Xylitol
   aldehyde reductase (EC 1.1.1.21): Candida intermedia; Candida tenuis XYL1 (O74237)
   With NAD(+) or NADP(+) as acceptor (EC 1.1.1): Trichoderma reesei xyl1 (Q876L8)
   activators (+): 2,2,2-Trifluoroethylamine; 2-Fluoroethylamine; Ethanolamine; Ethylamine; Methylamine; NH3; Propargylamine; Propylamine
2780. ATP + GTP <-> AMP + Guanosine 3'-diphosphate 5'-triphosphate
   GTP diphosphokinase (EC 2.7.6.5): Mycobacterium tuberculosis relA (P9WHG9); Streptococcus equisimilis relA (Q54089)
   activators (+): Ribosome; mRNA; tRNA
   cofactors: Mg2+; Mn2+
2781. NADP+ + Xylitol <-> H+ + NADPH + D-Xylose
   aldehyde reductase (EC 1.1.1.21): Candida intermedia; Candida tenuis XYL1 (O74237); Cryptococcus flavus; Homo sapiens AKR1B1 (P15121); Oryctolagus cuniculus AKR1B1 (P15122); Rattus norvegicus Akr1b1 (P07943); Sus scrofa AKR1B1 (P80276)
   alcohol dehydrogenase (NADP+) (EC 1.1.1.2): Gallus gallus; Homo sapiens AKR1A1 (P14550); Mus musculus
   glycerol dehydrogenase (NADP+) (EC 1.1.1.72): Trichoderma reesei gld1 (Q0GYU5)
   prostaglandin-F synthase (EC 1.1.1.188): Bos taurus AKR1C3 (P52897)
   With NAD(+) or NADP(+) as acceptor (EC 1.1.1): Mus musculus; Trichoderma reesei xyl1 (Q876L8)
   glucuronate reductase (EC 1.1.1.19): Homo sapiens
   activators (+): Sulfate
   inhibitors (-): Citrate; Iodoacetic acid; Phenobarbital; Quercetin; Rutin; p-Hydroxymercuribenzoate
2782. H2O + GTP <-> Formamidopyrimidine nucleoside triphosphate
2783. H2O + Streptomycin 6-phosphate <-> Phosphate + Streptomycin
2784. H2O + 3',5'-Cyclic GMP <-> GMP
   3',5'-cyclic-GMP phosphodiesterase (EC 3.1.4.35): Dictyostelium discoideum pde3 (B0G0Y8), pde7 (Q54HY0), pdeD (Q8MLZ3), pdeE (Q8MM62); Homo sapiens PDE9A (O76083), PDE11A (Q9HCR9), PDE10A (Q9Y233); Mus musculus Pde9a (O70628), Pde10a (Q8CA95); Rattus norvegicus Pde5a (O54735), Pde11a (Q8VID6)
   3',5'-cyclic-nucleotide phosphodiesterase (EC 3.1.4.17): Helicobacter pylori; Rattus norvegicus Pde10a (Q9QYJ6); Thermus thermophilus nrnA (Q5SM25)
   inhibitors (-): (S)-BAY73-6691; 3',5'-Cyclic AMP; 3-Isobutyl-1-methylxanthine; 7alpha,8alpha-Dihydro-2-[[4-(trifluoromethyl)phenyl]methyl]-5-methyl-7,8-trimethylene-5H-imidazo[2,1-b]purine-4(1H)-one; Dipyridamole; E4021; Sildenafil; Vinpocetine; Zaprinast
   cofactors: Mg2+; Mn2+
2785. H2O + Dextrin <-> alpha-D-Glucose + Dextrin
2786. ATP + ADP <-> Phosphate + P1,P4-Bis(5'-adenosyl) tetraphosphate
   ATP adenylyltransferase (EC 2.7.7.53): Mycobacterium tuberculosis Rv2613c (P9WMK9)
2787. ATP + NAD+ <-> ADP + NADP+
   NAD+ kinase (EC 2.7.1.23): Bacillus subtilis ppnKA (O31612); Escherichia coli nadK (P0A7B3); Homo sapiens NADK (O95544), NADK2 (Q4G0N4); Methanocaldococcus jannaschii MJ0917 (Q58327); Micrococcus luteus Q8VUL9; Mycobacterium tuberculosis ppnK (P9WHV7); Salmonella typhimurium nadK (P65774)
   activators (+): Pyridine-2,3-dicarboxylate
   inhibitors (-): NADH; NADPH
   cofactors: Mg2+
2788. ATP + H2O <-> Diphosphate + AMP
   phosphodiesterase I (EC 3.1.4.1): Rattus norvegicus
   In phosphorous-containing anhydrides (EC 3.6.1): Arabidopsis thaliana NUDT1 (Q9CA40)
   nucleoside-triphosphate diphosphatase (EC 3.6.1.9): Methanocaldococcus jannaschii MJ0226 (Q57679); Mus musculus; Rattus norvegicus
   ATP diphosphatase (EC 3.6.1.8): Mycobacterium smegmatis; Mycobacterium tuberculosis
   cofactors: Mg2+
2789. H2O + GTP <-> Diphosphate + GMP
   In phosphorous-containing anhydrides (EC 3.6.1): Arabidopsis thaliana NUDT1 (Q9CA40)
   nucleoside-triphosphate diphosphatase (EC 3.6.1.9): Methanocaldococcus jannaschii MJ0226 (Q57679); Mus musculus Enpp1 (P06802)
   8-oxo-dGTP diphosphatase (EC 3.6.1.55): Escherichia coli mutT (P08337)
   ATP diphosphatase (EC 3.6.1.8): Mycobacterium smegmatis; Mycobacterium tuberculosis mazG (P96379)
   GTP cyclohydrolase II (EC 3.5.4.25): Escherichia coli ribA (P0A7I7)
   activators (+): Mg2+
   cofactors: Mg2+
2790. 2,5-Diaminopyrimidine nucleoside triphosphate <-> 2,5-Diamino-6-(5'-triphosphoryl-3',4'-trihydroxy-2'-oxopentyl)- amino-4-oxopyrimidine
2791. ATP + H2O <-> ADP + Phosphate
   acid phosphatase (EC 3.1.3.2): Glycine max PAP (Q09131); Homo sapiens ACP5 (P13686); Ipomoea batatas PAP1 (Q9SE00); Lupinus luteus; Musa acuminata; Phaseolus vulgaris P80366; Solanum lycopersicum P83379, P83380
   adenosinetriphosphatase (EC 3.6.1.3): Bacillus subtilis; Clostridium thermocellum Cthe_2577 (A3DIJ8); Enterococcus hirae; Gallus gallus; Helicobacter pylori; Methanocaldococcus jannaschii; Mycoplasma hominis oppA (D1J7T8); Rattus norvegicus Atad1 (Q505J9); Saccharomyces cerevisiae HSP104 (P31539); Salmo salar
   hexokinase (EC 2.7.1.1): Saccharomyces cerevisiae HXK2 (P04807)
   glucokinase (EC 2.7.1.2): Homo sapiens GCK (P35557)
   H+-transporting two-sector ATPase (EC 7.1.2.2): Bacillus PS3 atpD (P07677), atpA (P09219); Bacillus megaterium; Bacillus subtilis atpA (P37808), atpD (P37809), atpG (P37810), atpH (P37811), atpC (P37812); Enterococcus faecium; Lactobacillus casei; Lactococcus lactis; Saccharomyces cerevisiae; Streptococcus milleri; Streptococcus mutans atpE (P95783), atpB (P95784), atpF (P95785), atpH (P95786), atpA (P95787), atpG (P95788), atpD (P95789), atpC (P95790); Streptococcus salivarius; Streptococcus sanguis
   N-acylneuraminate-9-phosphatase (EC 3.1.3.29): Homo sapiens NANP (Q8TBE9)
   enzyme (EC ): Homo sapiens ABCG2 (Q9UNQ0); Methanocaldococcus jannaschii patS (Q58378); Oncorhynchus mykiss ABCG2 (A8IJF9)
   myosin ATPase (EC 5.6.1.8): Oryctolagus cuniculus
   In phosphorous-containing anhydrides (EC 3.6.1): Escherichia coli purK (P09029), purT (P33221), rsgA (P39286); Hepatitis C virus (isolate 1); Homo sapiens RHOBTB3 (O94955); Oryctolagus cuniculus EIF4A1 (P29562); Rattus norvegicus; Saccharomyces cerevisiae TIF1 (P10081)
   chaperonin ATPase (EC 5.6.1.7): Escherichia coli groEL (P0A6F5), groES (P0A6F9)
   nucleoside-triphosphatase (EC 3.6.1.15): Bacteriophage phi-13; Bacteriophage phi-6; Bacteriophage phi-8; Homo sapiens NTPCR (Q9BSD7); SARS coronavirus
   non-chaperonin molecular chaperone ATPase (EC 3.6.4.10): Escherichia coli clpB (P63284); Pseudomonas aeruginosa amiB (Q51416); Saccharomyces cerevisiae HSP104 (P31539)
   RNA helicase (EC 3.6.4.13): Bamboo mosaic virus O37174; Homo sapiens DDX39B (Q13838); Saccharomyces cerevisiae C7GTW8, DED1 (P06634), DBP3 (P20447), HCA4 (P20448), ROK1 (P45818), HAS1 (Q03532)
   DNA helicase (EC 3.6.4.12): Escherichia coli uvrD (P03018); Homo sapiens PIF1 (Q9H611), RAD54L2 (Q9Y4B4); Saccharomyces cerevisiae HCS1 (P34243)
   xenobiotic-transporting ATPase (EC 7.6.2.2): Bacillus subtilis bmrA (O06967); Mus musculus Abcb1b (P06795)
   Metalloendopeptidases (EC 3.4.24): Escherichia coli ftsH (P0AAI3)
   Acting on acid anhydrides; involved in cellular and subcellular movement (EC 3.6.4): Caenorhabditis elegans figl-1 (O16299); Escherichia coli rho (P0AG30); Homo sapiens; Mycobacterium tuberculosis rho (P9WHF3); Saccharomyces cerevisiae YEF3 (P16521); Sus scrofa
   catalysing transmembrane movement of substances (EC 3.6.3): Arabidopsis thaliana SMXL4 (Q9SZR3); Bacillus subtilis bmrA (O06967); Plasmodium falciparum
   apyrase (EC 3.6.1.5): Arabidopsis thaliana HSP90-7 (Q9STX5); Canis familiaris HSP90B1 (P41148); Homo sapiens ENTPD3 (O75355), ENTPD2 (Q9Y5L3); Mus musculus Entpd2 (O55026), Entpd3 (Q8BFW6), Entpd8 (Q8K0L2); Rattus norvegicus Entpd8 (Q5DRK1); Saccharomyces cerevisiae HSP82 (P02829); Sus scrofa ENTPD1 (Q9MYU4)
   Phosphoric monoester hydrolases (EC 3.1.3): Escherichia coli cca (P06961); Saccharomyces cerevisiae PMS1 (P14242), MLH1 (P38920)
   Acting on acid anhydrides (EC 3.6): Homo sapiens GET3 (O43681), ABCB7 (O75027); Mycobacterium tuberculosis eccB1 (P9WNR7); Saccharomyces cerevisiae
   H+-exporting ATPase (EC 7.1.2.1): Arabidopsis thaliana AHA2 (P19456)
   microtubule-severing ATPase (EC 5.6.1.1): Homo sapiens SPAST (Q9UBP0); Mus musculus Kif14 (L0N7N1)
   alkaline phosphatase (EC 3.1.3.1): Homo sapiens
   mitogen-activated protein kinase (EC 2.7.11.24): Mus musculus Mapk14 (P47811)
   Phosphoric diester hydrolases (EC 3.1.4): Homo sapiens; Mus musculus Smpdl3a (P70158)
   phospholipid-translocating ATPase (EC 7.6.2.1): Escherichia coli msbA (P60752)
   endopeptidase La (EC 3.4.21.53): Escherichia coli lon (P0A9M0); Thermoplasma acidophilum Ta1081 (Q9HJ89)
   tRNAMet cytidine acetyltransferase (EC 2.3.1.193): Escherichia coli tmcA (P76562)
   vesicle-fusing ATPase (EC 3.6.4.6): Arabidopsis thaliana SKD1 (Q9ZNT0)
   magnesium chelatase (EC 6.6.1.1): Arabidopsis thaliana CHLI1 (P16127), CHLI2 (Q5XF33)
   signal-recognition-particle GTPase (EC 3.6.5.4): Mycobacterium tuberculosis ftsY (P9WGD9)
   Linked to the hydrolysis of a nucleoside triphosphate (EC 7.4.2): Homo sapiens ABCB10 (Q9NRK6)
   BC-type polyamine transporter (EC 7.6.2.11): Escherichia coli potA (P69874)
   protein-secreting ATPase (EC 7.4.2.8): Shigella flexneri sctN (P0A1C1), sctL (Q99PY0)
   adenylylsulfatase (EC 3.6.2.1): Bos taurus
   Phosphotransferases with an alcohol group as acceptor (EC 2.7.1): Saccharomyces cerevisiae
   activators (+): (Glutathione)4[2Fe(III)-2S] cluster; Acetyl-CoA; Actin; Casein; Concanavalin A; DNA; Dextran; Di[3-deoxy-D-manno-octulosonyl]-lipid A; L-Ascorbate; Mg2+; Microtubule; MxiN; N-Octyl-beta-D-glucoside; Ni2+; Peptide; Poly(A); Poly-L-lysine; RNA; Reduced glutathione; Ribosome; Single-stranded DNA; Sodium arsenite; Sulfasalazine; Tubulin dimer; Zinc mesoporphyrin IX; tRNA(Met)
   inhibitors (-): 1-Naphthol-3,6-disulfonic acid; Adenosine 5-O-(3-thiotriphosphate); Azide; Bicozamycin; Dihydrobicyclomycin; F-; GroES; Guanidium chloride; MxiN; N-Benzyl-p-toluenesulfonamide; Suramin; Vanadate; ortho-Vanadate; tRNA
   cofactors: Ca2+; Fe3+; Magnesium chloride; Mg2+; Mn2+; Poly(C); Poly(dA); RNA; RNA (poly(A)); RNA (poly(C)); RNA (poly(U)); Single-stranded DNA; Zn2+; dsRNA; rRNA
2792. H2O + Guanosine 3',5'-bis(diphosphate) <-> Diphosphate + GDP
   guanosine-3',5'-bis(diphosphate) 3'-diphosphatase (EC 3.1.7.2): Mycobacterium tuberculosis relA (P9WHG9)
   activators (+): Ribosome; mRNA; tRNA
   cofactors: Mg2+; Mn2+
2793. H2O + ADPribose <-> AMP + D-Ribose 5-phosphate
   ADP-ribose diphosphatase (EC 3.6.1.13): Arabidopsis thaliana NUDT23 (P93740); Bacillus methanolicus act (Q8KP10); Homo sapiens NUDT5 (Q9UKK9); Mus musculus Nudt5 (Q9JKX6); Rattus norvegicus Adprm (Q5M886), Nudt9 (Q5XIG0), Nudt5 (Q6AY63); Thermus thermophilus TTHA0528 (Q5SKW5), TT_C0160 (Q72L99)
   Mn2+-dependent ADP-ribose/CDP-alcohol diphosphatase (EC 3.6.1.53): Rattus norvegicus Adprm (Q5M886)
   ADP-sugar diphosphatase (EC 3.6.1.21): Arabidopsis thaliana NUDT14 (Q9SZ63)
   UDP-sugar diphosphatase (EC 3.6.1.45): Sus scrofa
   activators (+): Mn2+
   inhibitors (-): ADP; F-
   cofactors: Mg2+; Mn2+; Zn2+
2794. H2O + Deamino-NAD+ <-> AMP + Nicotinate D-ribonucleotide
2795. ADP + H2O <-> Phosphate + AMP
   acid phosphatase (EC 3.1.3.2): Glycine max PAP (Q09131); Homo sapiens ACP5 (P13686); Ipomoea batatas PAP1 (Q9SE00); Lupinus luteus; Musa acuminata; Phaseolus vulgaris P80366
   enzyme (EC ): Methanocaldococcus jannaschii patS (Q58378)
   Mn2+-dependent ADP-ribose/CDP-alcohol diphosphatase (EC 3.6.1.53): Rattus norvegicus Adprm (Q5M886)
   nucleoside-triphosphatase (EC 3.6.1.15): Homo sapiens NTPCR (Q9BSD7)
   apyrase (EC 3.6.1.5): Bos taurus ENTPD1 (O18956); Gallus gallus; Homo sapiens ENTPD3 (O75355), ENTPD1 (P49961), ENTPD8 (Q5MY95), ENTPD2 (Q9Y5L3); Mus musculus Entpd1 (P55772), Entpd3 (Q8BFW6), Entpd8 (Q8K0L2); Rattus norvegicus Entpd8 (Q5DRK1); Sus scrofa ENTPD1 (Q9MYU4)
   Phosphoric monoester hydrolases (EC 3.1.3): Escherichia coli cca (P06961)
   Phosphoric diester hydrolases (EC 3.1.4): Homo sapiens
   activators (+): Mn2+; Ni2+
   inhibitors (-): 1-Naphthol-3,6-disulfonic acid; ATP; Azide; Suramin; beta,gamma-Imido-ATP
   cofactors: Ca2+; Fe3+; Mg2+; Mn2+; Zn2+
2796. NAD+ + H2O <-> AMP + Nicotinamide nucleotide
   NAD+ diphosphatase (EC 3.6.1.22): Arabidopsis thaliana NUDT1 (Q9CA40); Bacillus methanolicus
   nucleoside-triphosphate diphosphatase (EC 3.6.1.9): Rattus norvegicus
   cofactors: Mn2+
2797. H2O + FAD <-> AMP + Riboflavin-5-phosphate
   FAD diphosphatase (EC 3.6.1.18): Arabidopsis thaliana NUDT23 (P93740); Rattus norvegicus
   cofactors: Mg2+
2798. H2O + Guanosine 3'-diphosphate 5'-triphosphate <-> Phosphate + Guanosine 3',5'-bis(diphosphate)
2799. NAD+ + Xylitol <-> NADH + H+ + D-Xylulose
   L-iditol 2-dehydrogenase (EC 1.1.1.14): Bos taurus SORD (Q58D31); Ovis aries SORD (P07846); Rattus norvegicus Sord (P27867)
   D-xylulose reductase (EC 1.1.1.9): Candida sp. (strain HA167) O74230; Saccharomyces cerevisiae XYL2 (Q07993)
   activators (+): NaCl
2800. NADP+ + Xylitol <-> H+ + NADPH + L-Xylulose
   L-xylulose reductase (EC 1.1.1.10): Aspergillus niger lxrA (G3YG17); Caenorhabditis elegans dhs-21 (Q21929); Cavia porcellus DCXR (Q920N9); Homo sapiens DCXR (Q7Z4W1); Mesocricetus auratus DCXR (Q91XV4); Mus musculus Dcxr (Q91X52); Rattus norvegicus Dcxr (Q920P0); Trichoderma reesei lxr3 (G0RH19)
   With NAD(+) or NADP(+) as acceptor (EC 1.1.1): Trichoderma reesei lxr4 (G0RNA2)
2801. H2O + Formamidopyrimidine nucleoside triphosphate <-> Formate + 2,5-Diaminopyrimidine nucleoside triphosphate
2802. NAD+ + NADPH <-> NADH + NADP+
   proton-translocating NAD(P)+ transhydrogenase (EC 7.1.1.1): Rattus norvegicus Nnt (Q5BJZ3)
2803. H2O + 3',5'-Cyclic AMP <-> AMP
   3',5'-cyclic-nucleotide phosphodiesterase (EC 3.1.4.17): Bos taurus PDE1A (P14100), PDE1B (Q01061); Helicobacter pylori HP_1042 (O25683); Homo sapiens PDE3A (Q14432), PDE10A (Q9Y233); Mus musculus Pde10a (Q8CA95), Pde3a (Q9Z0X4); Rattus norvegicus Pde10a (Q9QYJ6); Thermus thermophilus nrnA (Q5SM25)
   3',5'-cyclic-GMP phosphodiesterase (EC 3.1.4.35): Dictyostelium discoideum pde3 (B0G0Y8); Homo sapiens PDE9A (O76083)
   3',5'-cyclic-AMP phosphodiesterase (EC 3.1.4.53): Dictyostelium discoideum pdsA (P12019), regA (Q23917), pde7 (Q54HY0), Pde4 (Q86H13), pdeE (Q8MM62); Escherichia coli cpdA (P0AEW4); Homo sapiens PDE4A (P27815), PDE11A (Q9HCR9); Pseudomonas aeruginosa cpdA (D4P095); Rattus norvegicus Pde4d (P14270), Pde4b (P14646), PDE4D (Q08499), Pde11a (Q8VID6)
   inorganic diphosphatase (EC 3.6.1.1): Homo sapiens PRUNE1 (Q86TP1)
   activators (+): Follicle-stimulating hormone; Phosphoramidate
   inhibitors (-): 3',5'-Cyclic GMP; 3-Isobutyl-1-methylxanthine; 4-(3-Butoxy-4-methoxybenzyl)-2-imidazolidinone; 7alpha,8alpha-Dihydro-2-[[4-(trifluoromethyl)phenyl]methyl]-5-methyl-7,8-trimethylene-5H-imidazo[2,1-b]purine-4(1H)-one; Chlorate; Cilomilast; Cilostamide; Denbufylline; Dipyridamole; E4021; Erythro-9-(2-hydroxy-3-nonyl)adenine; Hypoxanthine; Ro 20-1724; Roflumilast; Rolipram; Vinpocetine; Zaprinast; p-Nitrophenyl-beta-D-xylopyranoside
   cofactors: Fe2+; Mg2+; Mn2+
2804. D-Xylose <-> D-Xylulose
   xylose isomerase (EC 5.3.1.5): Arthrobacter sp.; Bacillus coagulans A0A290GAT0; Lactobacillus brevis xylA (P29443); Lactococcus lactis subsp. lactis xylA (Q9CFG7); Streptomyces sp.; Streptomyces violaceoruber xylA (P14405); Thermoanaerobacterium sp. P77995; Thermoanaerobacterium thermosulfurigenes xylA (P19148); Thermus thermophilus xylA (P26997)
   activators (+): Mn2+
   inhibitors (-): Xylitol
   cofactors: Co2+; Mg2+; Mn2+
2805. ATP + N-Ribosylnicotinamide <-> ADP + Nicotinamide nucleotide
   ribosylnicotinamide kinase (EC 2.7.1.22): Salmonella enterica
2806. Phosphate + 2 H2O + Pyridine-2,3-dicarboxylate <-> Glycerone phosphate + Iminoaspartate
2807. ATP + dAMP <-> ADP + dADP
   adenylate kinase (EC 2.7.4.3): Escherichia coli adk (P69441); Gallus gallus AK1 (P05081); Homo sapiens AK1 (P00568), AK7 (Q96M32), AK8 (Q96MA6)
   (deoxy)adenylate kinase (EC 2.7.4.11): Homo sapiens
   nucleoside-phosphate kinase (EC 2.7.4.4): Homo sapiens AK9 (Q5TCS8)
   nucleoside-triphosphate---adenylate kinase (EC 2.7.4.10): Homo sapiens AK4 (P27144)
2808. H2O + Deoxyadenosine <-> NH3 + Deoxyinosine
   adenosine deaminase (EC 3.5.4.4): Gallus gallus ADA2 (P84520)
2809. ATP <-> Diphosphate + 3',5'-Cyclic AMP
   adenylate cyclase (EC 4.6.1.1): Anabaena sp. cyaB1 (P94181); Dictyostelium discoideum gca (Q553Y7); Euglena gracilis; Homo sapiens ADCY10 (Q96PN6); Ovis aries; Rattus norvegicus Adcy10 (Q9Z286); Spodoptera frugiperda
   activators (+): 12-O-Tetradecanoylphorbol 13-acetate; Ca2+; GTP-gamma-S; Sodium bicarbonate; alpha-Chymotrypsin
   cofactors: Cl-; Hydrogencarbonate; Mg2+; Mn2+
2810. ATP + Streptomycin <-> ADP + Streptomycin 6-phosphate
2811. ATP + D-Mannose <-> ADP + D-Mannose 6-phosphate
   hexokinase (EC 2.7.1.1): Asterias amurensis; Bacteroides fragilis Q64YW5; Candida albicans HXK1 (Q59RW5); Drosophila melanogaster; Entamoeba histolytica HXK1 (Q27647); Gallus gallus; Homo sapiens HK1 (P19367), GCK (P35557); Nicotiana tabacum HXK2 (Q6Q8A5); Oryctolagus cuniculus; Saccharomyces cerevisiae HXK2 (P04807); Schizosaccharomyces pombe hxk2 (P50521), hxk1 (Q09756); Solanum chacoense; Solanum tuberosum HXK1 (O64390); Sulfolobus tokodaii ST2354 (Q96Y14); Sus scrofa; Thermoproteus tenax hxk (Q7ZAH1); Trypanosoma brucei Tb10.70.5800 (Q38C41), HK (Q95PL2); Trypanosoma cruzi
   fructokinase (EC 2.7.1.4): Lactococcus lactis subsp. lactis scrK (Q9CFI9)
   glucokinase (EC 2.7.1.2): Aeropyrum pernix glk (Q9YA47); Homo sapiens GCK (P35557); Lysinibacillus sphaericus glck (A0SZU9); Pisum sativum; Rattus norvegicus Gck (P17712); Saccharomyces cerevisiae GLK1 (P17709)
   allose kinase (EC 2.7.1.55): Escherichia coli alsK (P32718)
   N-acylmannosamine kinase (EC 2.7.1.60): Escherichia coli nanK (P45425)
   inhibitors (-): Glucose 6-phosphate
   cofactors: Magnesium chloride; Mg2+
2812. 2 ATP + H2O + CO2 + NH3 <-> 2 ADP + Phosphate + Carbamoyl phosphate
   carbamoyl-phosphate synthase (ammonia) (EC 6.3.4.16): Homo sapiens CPS1 (P31327); Rattus norvegicus; Sus scrofa
   carbamoyl-phosphate synthase (glutamine-hydrolysing) (EC 6.3.5.5): Escherichia coli carB (P00968), carA (P0A6F1); Geobacillus stearothermophilus carA (P54324), carB (Q9ZB63)
   activators (+): N-Acetyl-L-glutamate
   cofactors: Mg2+